BUB1 (budding uninhibited by benzimidazoles 1 homolog (yeast))
Signalling relations curated in SPIKE. Organism: Homo sapiens.

Upstream: ATM regulates (effect not stated) BUB1 by phosphorylation [Matsuoka 2007, PMID 17525332]
Upstream: E2F3 activates (+) BUB1 by transcription regulation. CDTYPE:UNKNOWN_TRANSITION
CELLDESIGNER_TYPE: TRANSCRIPTIONGenerated from Curie catalysis cre1048 and reaction (re1048) [Calzone 2008, PMID 18319725]
Upstream: E2F4 activates (+) BUB1 by transcription regulation. CDTYPE:UNKNOWN_TRANSITION
CELLDESIGNER_TYPE: TRANSCRIPTIONGenerated from Curie catalysis cre1095 and reaction () [Calzone 2008, PMID 18319725]
Upstream: MYC activates (+) BUB1 by transcription regulation. MYC putative target genes [Zeller 2006, PMID 17093053]
Downstream: BUB1 inhibits (-) APC/C-CDC20 by phosphorylation, acting on CDC20 [Tang 2004, PMID 15525512]
Downstream: BUB1 activates (+) shugoshin [Tang 2004, PMID 15604152]
Downstream: BUB1 activates (+) PLK1 by physical interaction [Kang 2009, PMID 19228686]
Interacts with: AHSA1 (Y2H) [PMID 16189514]; ARIH2 (IP) [PMID 16189514]; BUB3 (IP) [PMID 16189514]; ZW10 (Y2H) [PMID 17145710]; AP4B1 (IP) [PMID 16189514]; CRK (IP) [PMID 16189514, 16713569]; NDEL1 [PMID 17600710]; AP3B1 (IP) [PMID 16189514]